Esco2 (MGI:MGI:1919238)
GO-CAM causal activity model. Organism: Mus musculus.

Annotated activities:
- Esco2 has L-lysine N6-acetyltransferase activity, acting on acetyl phosphate as donor; input Smc3 [mutant phenotype: PMID 22101327]
- Esco2 acts causally upstream of or within chromosome segregation [mutant phenotype: PMID 22101327]
- Esco2 acts causally upstream of or within hematopoietic progenitor cell differentiation [genetic interaction: PMID 24029230]
- Esco2 acts causally upstream of or within double-strand break repair [mutant phenotype: PMID 22614755]
- Esco2 acts causally upstream of or within protein localization to chromatin (input Cdca5) [mutant phenotype: PMID 22101327]
Other statements:
- Esco2 (located in XY body) [direct assay: PMID 22699483]
- Esco2 (located in chromocenter) [direct assay: PMID 22101327]
- Esco2 (located in pericentric heterochromatin (existence starts and ends during S phase)) [direct assay: PMID 22101327]
- Esco2 (located in site of double-strand break) [direct assay: PMID 22614755]